MNXR156292: Exit of 13-O-desmethyl tacrolimus into portal blood

Reaction: 13-O-desmethyl tacrolimus, 13-DMT or M-I (MNXM744403) [side 1] = 13-O-desmethyl tacrolimus, 13-DMT or M-I (MNXM744403) [side 2]
Mass and charge balanced. Transport between compartments.
Compounds:
- 13-O-desmethyl tacrolimus, 13-DMT or M-I (MNXM744403; biggM:13dmt), C43H67NO12, charge 0, SMILES C=CCC1C=C(C)CC(C)CC(OC)C(O)C2CC(C)C(O)(O2)C(=O)C(=O)N2CCCCC2C(=O)OC(/C(C)=C/C2CCC(O)C(OC)C2)C(C)C(O)CC1=O

The same reaction in each source database:
- BiGG 13DMTitr: 13-O-desmethyl tacrolimus, 13-DMT or M-I [cytosol] = 13-O-desmethyl tacrolimus, 13-DMT or M-I [endoplasmic reticulum]
- BiGG 13DMTtep (Exit of 13-O-desmethyl tacrolimus into portal blood): 13-O-desmethyl tacrolimus, 13-DMT or M-I [extracellular] = 13-O-desmethyl tacrolimus, 13-DMT or M-I [cytosol]
- BiGG EX_13dmt_e (Exchange reaction for 13-O-desmethyl tacrolimus in intestinal lumen): 13-O-desmethyl tacrolimus, 13-DMT or M-I [model boundary] = 13-O-desmethyl tacrolimus, 13-DMT or M-I [extracellular]
- VMH 13DMTitr: 13-O-desmethyl tacrolimus, 13-DMT or M-I [endoplasmic reticulum] => 13-O-desmethyl tacrolimus, 13-DMT or M-I [cytosol]
- VMH 13DMTtep: 13-O-desmethyl tacrolimus, 13-DMT or M-I [cytosol] => 13-O-desmethyl tacrolimus, 13-DMT or M-I [extracellular]
